A lipid-related gene of Arabidopsis thaliana (LIPID MAPS Proteome Database).

GO process: phosphatidylinositol dephosphorylation (IEA)
Domains: Endonuclease/exonuclease/phosphatase; Inositol polyphosphate-related phosphatase

This is BST1, protein DEFORMED ROOT HAIRS 4 (Arabidopsis thaliana).